3-O-beta-D-glucopyranosyl-spinasterol
Homo sapiens, Comparative Toxicogenomics Database, MeSH C504840

Interactions in context:
- 3-O-beta-D-glucopyranosyl-spinasterol inhibits the reaction [[TNF protein co-treated with IFNG protein] results in increased expression of and results in increased secretion of CCL17 protein] (PMID 22943853)
- 3-O-beta-D-glucopyranosyl-spinasterol inhibits the reaction [[TNF protein co-treated with IFNG protein] results in increased expression of CCL17 mRNA] (PMID 22943853)
- 3-O-beta-D-glucopyranosyl-spinasterol inhibits the reaction [[TNF protein co-treated with IFNG protein] results in increased activity of RELA protein] (PMID 22943853)
- 3-O-beta-D-glucopyranosyl-spinasterol inhibits the reaction [[TNF protein co-treated with IFNG protein] results in increased activity of STAT1 protein] (PMID 22943853)
- 3-O-beta-D-glucopyranosyl-spinasterol inhibits the reaction [[TNF protein co-treated with IFNG protein] results in increased phosphorylation of JAK2 protein] (PMID 22943853)
- 3-O-beta-D-glucopyranosyl-spinasterol inhibits the reaction [[TNF protein co-treated with IFNG protein] results in increased phosphorylation of RAF1 protein] (PMID 22943853)
- 3-O-beta-D-glucopyranosyl-spinasterol inhibits the reaction [[TNF protein co-treated with IFNG protein] results in increased phosphorylation of STAT1 protein] (PMID 22943853)

Effects on cell and tissue processes:
- 3-O-beta-D-glucopyranosyl-spinasterol inhibits the reaction [[TNF protein co-treated with IFNG protein] results in increased positive regulation of cytokine production involved in inflammatory response], in HaCaT Cells (PMID 22943853)
